iCW773R: Cell Envelope Biosynthesis
Organism: Corynebacterium glutamicum ATCC 13032
106 reactions and 37 genes.
The model file names no subsystems; reactions are grouped by the subsystem or pathway that their identifiers have in BiGG, VMH, KEGG or MetaCyc, so a group may be only a fragment of its pathway.

1. 3-oxoacyl-[acyl-carrier-protein] reductase (n-C4:0) (3OAR40), EC 1.1.1.100
   Acetoacetyl-ACP + H+ + NADPH ⇌ (3R)-3-Hydroxyacyl-[acyl-carrier protein] + NADP+  (cytosol)
   Genes: CGL_RS01500 and CGL_RS03705

2. 3-hydroxyacyl-[acyl-carrier-protein] dehydratase (n-C4:0) (3HAD40), EC 4.2.1.58
   (3R)-3-Hydroxyacyl-[acyl-carrier protein] → But-2-enoyl-[acyl-carrier protein] + H2O  (cytosol)
   Genes: CGL_RS01515

3. enoyl-[acyl-carrier-protein] reductase (NADH) (n-C4:0) (EAR40x), EC 1.3.1.9
   But-2-enoyl-[acyl-carrier protein] + H+ + NADH → Butyryl-ACP (n-C4:0ACP) + NAD+  (cytosol)
   Genes: CGL_RS03590

4. 3-oxoacyl-[acyl-carrier-protein] synthase (n-C6:0) (3OAS60), EC 2.3.1.41
   Butyryl-ACP (n-C4:0ACP) + H+ + Malonyl-[acyl-carrier protein] → 3-Oxohexanoyl-[acyl-carrier protein] + acyl carrier protein + CO2  (cytosol)
   Genes: acpS or CGL_RS13375 or Cgl2872

5. 3-oxoacyl-[acyl-carrier-protein] reductase (n-C6:0) (3OAR60), EC 1.1.1.100
   3-Oxohexanoyl-[acyl-carrier protein] + H+ + NADPH ⇌ (R)-3-Hydroxyhexanoyl-[acyl-carrier protein] + NADP+  (cytosol)
   Genes: CGL_RS01500 and CGL_RS03705

6. 3-hydroxyacyl-[acyl-carrier-protein] dehydratase (n-C6:0) (3HAD60), EC 2.3.1.85
   (R)-3-Hydroxyhexanoyl-[acyl-carrier protein] → H2O + trans-Hex-2-enoyl-[acyl-carrier protein]  (cytosol)
   Genes: CGL_RS01515

7. enoyl-[acyl-carrier-protein] reductase (NADH) (n-C6:0) (EAR60x), EC 1.3.1.9
   H+ + NADH + trans-Hex-2-enoyl-[acyl-carrier protein] → Hexanoyl-ACP (n-C6:0ACP) + NAD+  (cytosol)
   Genes: CGL_RS03590

8. 3-oxoacyl-[acyl-carrier-protein] synthase (n-C8:0) (3OAS80), EC 2.3.1.86
   H+ + Hexanoyl-ACP (n-C6:0ACP) + Malonyl-[acyl-carrier protein] → 3-Oxooctanoyl-[acyl-carrier protein] + acyl carrier protein + CO2  (cytosol)
   Genes: acpS or CGL_RS13375 or Cgl2872

9. 3-oxoacyl-[acyl-carrier-protein] reductase (n-C8:0) (3OAR80), EC 1.1.1.100
   3-Oxooctanoyl-[acyl-carrier protein] + H+ + NADPH ⇌ (R)-3-Hydroxyoctanoyl-[acyl-carrier protein] + NADP+  (cytosol)
   Genes: CGL_RS01500 and CGL_RS03705

10. 3-hydroxyacyl-[acyl-carrier-protein] dehydratase (n-C8:0) (3HAD80), EC 2.3.1.85
   (R)-3-Hydroxyoctanoyl-[acyl-carrier protein] → H2O + trans-Oct-2-enoyl-[acyl-carrier protein]  (cytosol)
   Genes: CGL_RS01515

11. enoyl-[acyl-carrier-protein] reductase (NADH) (n-C8:0) (EAR80x), EC 1.3.1.9
   H+ + NADH + trans-Oct-2-enoyl-[acyl-carrier protein] → NAD+ + Octanoyl-ACP (n-C8:0ACP)  (cytosol)
   Genes: CGL_RS03590

12. 3-oxoacyl-[acyl-carrier-protein] synthase (n-C10:0) (3OAS100), EC 2.3.1.41
   H+ + Malonyl-[acyl-carrier protein] + Octanoyl-ACP (n-C8:0ACP) → 3-Oxodecanoyl-[acyl-carrier protein] + acyl carrier protein + CO2  (cytosol)
   Genes: acpS or CGL_RS13375 or Cgl2872

13. 3-oxoacyl-[acyl-carrier-protein] reductase (n-C10:0) (3OAR100), EC 1.1.1.100
   3-Oxodecanoyl-[acyl-carrier protein] + H+ + NADPH ⇌ (R)-3-Hydroxydecanoyl-[acyl-carrier protein] + NADP+  (cytosol)
   Genes: CGL_RS01500 and CGL_RS03705

14. 3-hydroxyacyl-[acyl-carrier-protein] dehydratase (n-C10:0) (3HAD100), EC 2.3.1.85
   (R)-3-Hydroxydecanoyl-[acyl-carrier protein] → H2O + trans-Dec-2-enoyl-[acyl-carrier protein]  (cytosol)
   Genes: CGL_RS01515

15. enoyl-[acyl-carrier-protein] reductase (NADH) (n-C10:0) (EAR100x), EC 1.3.1.9
   H+ + NADH + trans-Dec-2-enoyl-[acyl-carrier protein] → Decanoyl-ACP (n-C10:0ACP) + NAD+  (cytosol)
   Genes: CGL_RS03590

16. 3-oxoacyl-[acyl-carrier-protein] synthase (n-C12:0) (3OAS120), EC 2.3.1.41
   Decanoyl-ACP (n-C10:0ACP) + H+ + Malonyl-[acyl-carrier protein] → 3-Oxododecanoyl-[acyl-carrier protein] + acyl carrier protein + CO2  (cytosol)
   Genes: acpS or CGL_RS13375 or Cgl2872

17. 3-oxoacyl-[acyl-carrier-protein] reductase (n-C12:0) (3OAR120), EC 1.1.1.100
   3-Oxododecanoyl-[acyl-carrier protein] + H+ + NADPH ⇌ (R)-3-Hydroxydodecanoyl-[acyl-carrier protein] + NADP+  (cytosol)
   Genes: CGL_RS01500 and CGL_RS03705

18. 3-hydroxyacyl-[acyl-carrier-protein] dehydratase (n-C12:0) (3HAD120), EC 2.3.1.85
   (R)-3-Hydroxydodecanoyl-[acyl-carrier protein] → H2O + trans-Dodec-2-enoyl-[acyl-carrier protein]  (cytosol)
   Genes: CGL_RS01515

19. enoyl-[acyl-carrier-protein] reductase (NADH) (n-C12:0) (EAR120x), EC 1.3.1.9
   H+ + NADH + trans-Dodec-2-enoyl-[acyl-carrier protein] → Dodecanoyl-ACP (n-C12:0ACP) + NAD+  (cytosol)
   Genes: CGL_RS03590

20. 3-oxoacyl-[acyl-carrier-protein] synthase (n-C14:0) (3OAS140), EC 2.3.1.41
   Dodecanoyl-ACP (n-C12:0ACP) + H+ + Malonyl-[acyl-carrier protein] → 3-Oxotetradecanoyl-[acyl-carrier protein] + acyl carrier protein + CO2  (cytosol)
   Genes: acpS or CGL_RS13375 or Cgl2872

21. 3-oxoacyl-[acyl-carrier-protein] reductase (n-C14:0) (3OAR140), EC 1.1.1.100
   3-Oxotetradecanoyl-[acyl-carrier protein] + H+ + NADPH ⇌ (R)-3-Hydroxytetradecanoyl-[acyl-carrier protein] + NADP+  (cytosol)
   Genes: CGL_RS01500 and CGL_RS03705

22. 3-hydroxyacyl-[acyl-carrier-protein] dehydratase (n-C14:0) (3HAD140), EC 2.3.1.85
   (R)-3-Hydroxytetradecanoyl-[acyl-carrier protein] → H2O + trans-Tetradec-2-enoyl-[acyl-carrier protein]  (cytosol)
   Genes: CGL_RS01515

23. enoyl-[acyl-carrier-protein] reductase (NADH) (n-C14:0) (EAR140x), EC 1.3.1.9
   H+ + NADH + trans-Tetradec-2-enoyl-[acyl-carrier protein] → Myristoyl-ACP (n-C14:0ACP) + NAD+  (cytosol)
   Genes: CGL_RS03590

24. 3-oxoacyl-[acyl-carrier-protein] synthase (n-C16:0) (3OAS160), EC 2.3.1.86
   H+ + Malonyl-[acyl-carrier protein] + Myristoyl-ACP (n-C14:0ACP) → 3-Oxohexadecanoyl-[acyl-carrier protein] + acyl carrier protein + CO2  (cytosol)
   Genes: acpS or CGL_RS13375 or Cgl2872

25. 3-oxoacyl-[acyl-carrier-protein] reductase (n-C16:0) (3OAR160), EC 1.1.1.100
   3-Oxohexadecanoyl-[acyl-carrier protein] + H+ + NADPH ⇌ R-3-hydroxypalmitoyl-[acyl-carrier protein] + NADP+  (cytosol)
   Genes: CGL_RS01500 and CGL_RS03705

26. 3-hydroxyacyl-[acyl-carrier-protein] dehydratase (n-C16:0) (3HAD160), EC 2.3.1.85
   R-3-hydroxypalmitoyl-[acyl-carrier protein] → H2O + trans-Hexadec-2-enoyl-[acyl-carrier protein]  (cytosol)
   Genes: CGL_RS01515

27. enoyl-[acyl-carrier-protein] reductase (NADH) (n-C16:0) (EAR160x), EC 1.3.1.9
   H+ + NADH + trans-Hexadec-2-enoyl-[acyl-carrier protein] → NAD+ + Palmitoyl-ACP (n-C16:0ACP)  (cytosol)
   Genes: CGL_RS03590

28. 3-oxoacyl-[acyl-carrier-protein] synthase (n-C18:0) (3OAS180), EC 2.3.1.41
   H+ + Malonyl-[acyl-carrier protein] + Palmitoyl-ACP (n-C16:0ACP) → 3-Oxooctadecanoyl-[acyl-carrier protein] + acyl carrier protein + CO2  (cytosol)
   Genes: acpS or CGL_RS13375 or Cgl2872

29. 3-oxoacyl-[acyl-carrier-protein] reductase (n-C18:0) (3OAR180), EC 1.1.1.100
   3-Oxooctadecanoyl-[acyl-carrier protein] + H+ + NADPH ⇌ (R)-3-Hydroxyoctadecanoyl-[acyl-carrier protein] + NADP+  (cytosol)
   Genes: CGL_RS01500 and CGL_RS03705

30. 3-hydroxyacyl-[acyl-carrier-protein] dehydratase (n-C18:0) (3HAD180), EC 2.3.1.85
   (R)-3-Hydroxyoctadecanoyl-[acyl-carrier protein] → H2O + trans-octadec-2-enoyl-[acyl-carrier protein]  (cytosol)
   Genes: CGL_RS01515

31. enoyl-[acyl-carrier-protein] reductase (NADH) (n-C18:0) (EAR180x), EC 1.3.1.9
   H+ + NADH + trans-octadec-2-enoyl-[acyl-carrier protein] → NAD+ + Octadecanoyl-ACP (n-C18:0ACP)  (cytosol)
   Genes: CGL_RS03590

32. enoyl-[acyl-carrier-protein] reductase (NADPH) (n-C18:0) (EAR180y), EC 1.3.1.10
   H+ + NADPH + trans-octadec-2-enoyl-[acyl-carrier protein] → NADP+ + Octadecanoyl-ACP (n-C18:0ACP)  (cytosol)
   Genes: CGL_RS03590

33. acyl-[acyl-carrier-protein] synthetase (n-C14:0) (AACPS1), EC 6.2.1.20
   acyl carrier protein + ATP + tetradecanoate (n-C14:0) → AMP + Myristoyl-ACP (n-C14:0ACP) + Diphosphate  (cytosol)
   Genes: acpS or CGL_RS13375 or Cgl2872

34. fatty-acyl-ACP hydrolase (FA140ACPHi), EC 3.1.2.14
   H2O + Myristoyl-ACP (n-C14:0ACP) → acyl carrier protein + H+ + tetradecanoate (n-C14:0)  (cytosol)
   Genes: Cgl2254 or CGL_RS01555

35. acyl-[acyl-carrier-protein] synthetase  (n-C14:1) (AACPS2), EC 6.2.1.20
   acyl carrier protein + ATP + tetradecenoate (n-C14:1) → AMP + Diphosphate + cis-tetradec-7-enoyl-[acyl-carrier protein] (n-C14:1)  (cytosol)
   Genes: acpS or CGL_RS13375 or Cgl2872

36. 3-oxoacyl-[acyl-carrier-protein] synthase (n-C16:1) (3OAS161), EC 2.3.1.41
   H+ + Malonyl-[acyl-carrier protein] + cis-tetradec-7-enoyl-[acyl-carrier protein] (n-C14:1) → 3-oxo-cis-palm-9-eoyl-[acyl-carrier protein] + acyl carrier protein + CO2  (cytosol)
   Genes: acpS or CGL_RS13375 or Cgl2872

37. 3-oxoacyl-[acyl-carrier-protein] reductase (n-C16:1) (3OAR161), EC 1.1.1.100
   3-oxo-cis-palm-9-eoyl-[acyl-carrier protein] + H+ + NADPH → (R)-3-hydroxy-cis-palm-9-eoyl-[acyl-carrier protein] + NADP+  (cytosol)
   Genes: CGL_RS01500 and CGL_RS03705

38. 3-hydroxyacyl-[acyl-carrier-protein] dehydratase (n-C16:1) (3HAD161), EC 2.3.1.85
   (R)-3-hydroxy-cis-palm-9-eoyl-[acyl-carrier protein] → H2O + trans-3-cis-9-palmitoleoyl-[acyl-carrier protein]  (cytosol)
   Genes: CGL_RS01515

39. enoyl-[acyl-carrier-protein] reductase (NADH) (n-C16:1) (EAR161x), EC 1.3.1.9
   H+ + NADH + trans-3-cis-9-palmitoleoyl-[acyl-carrier protein] → cis-hexadec-9-enoyl-[acyl-carrier protein] (n-C16:1) + NAD+  (cytosol)
   Genes: CGL_RS03590

40. 3-oxoacyl-[acyl-carrier-protein] synthase (n-C18:1) (3OAS181), EC 2.3.1.179
   H+ + cis-hexadec-9-enoyl-[acyl-carrier protein] (n-C16:1) + Malonyl-[acyl-carrier protein] → 3-oxo-cis-vacc-11-enoyl-[acyl-carrier protein] + acyl carrier protein + CO2  (cytosol)
   Genes: acpS or CGL_RS13375 or Cgl2872

41. 3-oxoacyl-[acyl-carrier-protein] reductase (n-C18:1) (3OAR181), EC 1.1.1.100
   3-oxo-cis-vacc-11-enoyl-[acyl-carrier protein] + H+ + NADPH → (R)-3-hydroxy-cis-vacc-11-enoyl-[acyl-carrier protein] + NADP+  (cytosol)
   Genes: CGL_RS01500 and CGL_RS03705

42. 3-hydroxyacyl-[acyl-carrier-protein] dehydratase (n-C18:1) (3HAD181), EC 2.3.1.85
   (R)-3-hydroxy-cis-vacc-11-enoyl-[acyl-carrier protein] → H2O + trans-3-cis-11-vacceoyl-[acyl-carrier protein]  (cytosol)
   Genes: CGL_RS01515

43. enoyl-[acyl-carrier-protein] reductase (NADH) (n-C18:1) (EAR181x), EC 1.3.1.9
   H+ + NADH + trans-3-cis-11-vacceoyl-[acyl-carrier protein] → NAD+ + cis-octadec-11-enoyl-[acyl-carrier protein] (n-C18:1)  (cytosol)
   Genes: CGL_RS03590

44. enoyl-[acyl-carrier-protein] reductase (NADPH) (n-C18:1) (EAR181y), EC 1.3.1.10
   H+ + NADPH + trans-3-cis-11-vacceoyl-[acyl-carrier protein] → NADP+ + cis-octadec-11-enoyl-[acyl-carrier protein] (n-C18:1)  (cytosol)
   Genes: CGL_RS03590

45. acyl-[acyl-carrier-protein] synthetase  (n-C16:0) (AACPS3), EC 6.2.1.20
   acyl carrier protein + ATP + Hexadecanoate (n-C16:0) → AMP + Palmitoyl-ACP (n-C16:0ACP) + Diphosphate  (cytosol)
   Genes: acpS or CGL_RS13375 or Cgl2872

46. fatty-acyl-ACP hydrolase (FA160ACPHi), EC 3.1.2.14
   H2O + Palmitoyl-ACP (n-C16:0ACP) → acyl carrier protein + H+ + Hexadecanoate (n-C16:0)  (cytosol)
   Genes: Cgl2254 or CGL_RS01555

47. acyl-[acyl-carrier-protein] synthetase  (n-C16:1) (AACPS4)
   acyl carrier protein + ATP + Hexadecenoate (n-C16:1) → AMP + cis-hexadec-9-enoyl-[acyl-carrier protein] (n-C16:1) + Diphosphate  (cytosol)
   Genes: acpS or CGL_RS13375 or Cgl2872

48. fatty-acyl-ACP hydrolase (FA161ACPHi), EC 3.1.2.14
   H2O + cis-hexadec-9-enoyl-[acyl-carrier protein] (n-C16:1) → acyl carrier protein + H+ + Hexadecenoate (n-C16:1)  (cytosol)
   Genes: Cgl2254 or CGL_RS01555

49. acyl-[acyl-carrier-protein] synthetase  (n-C18:1) (AACPS5)
   acyl carrier protein + ATP + octadecenoate (n-C18:1) → AMP + cis-octadec-11-enoyl-[acyl-carrier protein] (n-C18:1) + Diphosphate  (cytosol)
   Genes: acpS or CGL_RS13375 or Cgl2872

50. acyl-[acyl-carrier-protein] synthetase  (n-C18:0) (AACPS6), EC 6.2.1.20
   acyl carrier protein + ATP + octadecanoate (n-C18:0) → AMP + Octadecanoyl-ACP (n-C18:0ACP) + Diphosphate  (cytosol)
   Genes: acpS or CGL_RS13375 or Cgl2872

51. acyl-[acyl-carrier-protein] synthetase  (n-C12:0) (AACPS7), EC 6.2.1.
   acyl carrier protein + ATP + Dodecanoate (n-C12:0) → AMP + Dodecanoyl-ACP (n-C12:0ACP) + Diphosphate  (cytosol)
   Genes: acpS or CGL_RS13375 or Cgl2872

52. fatty-acyl-ACP hydrolase (FA120ACPHi), EC 3.1.2.14
   Dodecanoyl-ACP (n-C12:0ACP) + H2O → acyl carrier protein + Dodecanoate (n-C12:0) + H+  (cytosol)
   Genes: Cgl2254 or CGL_RS01555

53. acyl-[acyl-carrier-protein] synthetase  (n-C10:0) (AACPS8), EC 6.2.1.20
   acyl carrier protein + ATP + Decanoate (n-C10:0) → AMP + Decanoyl-ACP (n-C10:0ACP) + Diphosphate  (cytosol)
   Genes: acpS or CGL_RS13375 or Cgl2872

54. fatty-acyl-ACP hydrolase (FA100ACPHi), EC 3.1.2.14
   Decanoyl-ACP (n-C10:0ACP) + H2O → acyl carrier protein + Decanoate (n-C10:0) + H+  (cytosol)
   Genes: Cgl2254 or CGL_RS01555

55. acyl-[acyl-carrier-protein] synthetase  (n-C8:0) (AACPS9), EC 6.2.1.20
   acyl carrier protein + ATP + octanoate (n-C8:0) → AMP + Octanoyl-ACP (n-C8:0ACP) + Diphosphate  (cytosol)
   Genes: acpS or CGL_RS13375 or Cgl2872

56. fatty-acyl-ACP hydrolase (FA80ACPHi), EC 3.1.2.14
   H2O + Octanoyl-ACP (n-C8:0ACP) → acyl carrier protein + H+ + octanoate (n-C8:0)  (cytosol)
   Genes: Cgl2254 or CGL_RS01555

57. enoyl-[acyl-carrier-protein] reductase (NADPH) (n-C16:1) (EAR161y), EC 1.3.1.10
   H+ + NADPH + trans-3-cis-9-palmitoleoyl-[acyl-carrier protein] → cis-hexadec-9-enoyl-[acyl-carrier protein] (n-C16:1) + NADP+  (cytosol)
   Genes: CGL_RS03590

58. fatty-acyl-ACP hydrolase (FA141ACPHi), EC 3.1.2.14
   H2O + cis-tetradec-7-enoyl-[acyl-carrier protein] (n-C14:1) → acyl carrier protein + H+ + tetradecenoate (n-C14:1)  (cytosol)
   Genes: Cgl2254 or CGL_RS01555

59. enoyl-[acyl-carrier-protein] reductase (NADPH) (n-C16:0) (EAR160y), EC 1.3.1.10
   H+ + NADPH + trans-Hexadec-2-enoyl-[acyl-carrier protein] → NADP+ + Palmitoyl-ACP (n-C16:0ACP)  (cytosol)
   Genes: CGL_RS03590

60. enoyl-[acyl-carrier-protein] reductase (NADPH) (n-C14:0) (EAR140y), EC 1.3.1.10
   H+ + NADPH + trans-Tetradec-2-enoyl-[acyl-carrier protein] → Myristoyl-ACP (n-C14:0ACP) + NADP+  (cytosol)
   Genes: CGL_RS03590

61. enoyl-[acyl-carrier-protein] reductase (NADPH) (n-C12:0) (EAR120y), EC 1.3.1.10
   H+ + NADPH + trans-Dodec-2-enoyl-[acyl-carrier protein] → Dodecanoyl-ACP (n-C12:0ACP) + NADP+  (cytosol)
   Genes: CGL_RS03590

62. enoyl-[acyl-carrier-protein] reductase (NADPH) (n-C10:0) (EAR100y), EC 1.3.1.10
   H+ + NADPH + trans-Dec-2-enoyl-[acyl-carrier protein] → Decanoyl-ACP (n-C10:0ACP) + NADP+  (cytosol)
   Genes: CGL_RS03590

63. trans-2-decenoyl-ACP isomerase (T2DECAI)
   trans-Dec-2-enoyl-[acyl-carrier protein] ⇌ cis-dec-3-enoyl-[acyl-carrier protein] (n-C10:1)  (cytosol)

64. 3-oxoacyl-[acyl-carrier-protein] synthase (n-C12:1) (3OAS121), EC 2.3.1.41
   cis-dec-3-enoyl-[acyl-carrier protein] (n-C10:1) + H+ + Malonyl-[acyl-carrier protein] → 3-oxo-cis-dodec-5-enoyl-[acyl-carrier protein] + acyl carrier protein + CO2  (cytosol)
   Genes: acpS or CGL_RS13375 or Cgl2872

65. 3-oxoacyl-[acyl-carrier-protein] reductase (n-C12:1) (3OAR121), EC 1.1.1.100
   3-oxo-cis-dodec-5-enoyl-[acyl-carrier protein] + H+ + NADPH → (R)-3-hydroxy-cis-dodec-5-enoyl-[acyl-carrier protein] + NADP+  (cytosol)
   Genes: CGL_RS01500 and CGL_RS03705

66. 3-hydroxyacyl-[acyl-carrier-protein] dehydratase (n-C12:1) (3HAD121), EC 2.3.1.85
   (R)-3-hydroxy-cis-dodec-5-enoyl-[acyl-carrier protein] → H2O + trans-3-cis-5-dodecenoyl-[acyl-carrier protein]  (cytosol)
   Genes: CGL_RS01515

67. enoyl-[acyl-carrier-protein] reductase (NADH) (n-C12:1) (EAR121x), EC 1.3.1.9
   H+ + NADH + trans-3-cis-5-dodecenoyl-[acyl-carrier protein] → cis-dodec-5-enoyl-[acyl-carrier protein] (n-C12:1) + NAD+  (cytosol)
   Genes: CGL_RS03590

68. 3-oxoacyl-[acyl-carrier-protein] synthase (n-C14:1) (3OAS141), EC 2.3.1.41
   cis-dodec-5-enoyl-[acyl-carrier protein] (n-C12:1) + H+ + Malonyl-[acyl-carrier protein] → 3-oxo-cis-myristol-7-eoyl-[acyl-carrier protein] + acyl carrier protein + CO2  (cytosol)
   Genes: acpS or CGL_RS13375 or Cgl2872

69. 3-oxoacyl-[acyl-carrier-protein] reductase (n-C14:1) (3OAR141), EC 1.1.1.100
   3-oxo-cis-myristol-7-eoyl-[acyl-carrier protein] + H+ + NADPH → (R)-3-hydroxy-cis-myristol-7-eoyl-[acyl-carrier protein] + NADP+  (cytosol)
   Genes: CGL_RS01500 and CGL_RS03705

70. 3-hydroxyacyl-[acyl-carrier-protein] dehydratase (n-C14:1) (3HAD141), EC 2.3.1.85
   (R)-3-hydroxy-cis-myristol-7-eoyl-[acyl-carrier protein] → H2O + trans-3-cis-7-myristoleoyl-[acyl-carrier protein]  (cytosol)
   Genes: CGL_RS01515

71. enoyl-[acyl-carrier-protein] reductase (NADH) (n-C14:1) (EAR141x), EC 1.3.1.9
   H+ + NADH + trans-3-cis-7-myristoleoyl-[acyl-carrier protein] → NAD+ + cis-tetradec-7-enoyl-[acyl-carrier protein] (n-C14:1)  (cytosol)
   Genes: CGL_RS03590

72. enoyl-[acyl-carrier-protein] reductase (NADPH) (n-C14:1) (EAR141y), EC 1.3.1.10
   H+ + NADPH + trans-3-cis-7-myristoleoyl-[acyl-carrier protein] → NADP+ + cis-tetradec-7-enoyl-[acyl-carrier protein] (n-C14:1)  (cytosol)
   Genes: CGL_RS03590

73. enoyl-[acyl-carrier-protein] reductase (NADPH) (n-C12:1) (EAR121y), EC 1.3.1.10
   H+ + NADPH + trans-3-cis-5-dodecenoyl-[acyl-carrier protein] → cis-dodec-5-enoyl-[acyl-carrier protein] (n-C12:1) + NADP+  (cytosol)
   Genes: CGL_RS03590

74. enoyl-[acyl-carrier-protein] reductase (NADPH) (n-C8:0) (EAR80y), EC 1.3.1.10
   H+ + NADPH + trans-Oct-2-enoyl-[acyl-carrier protein] → NADP+ + Octanoyl-ACP (n-C8:0ACP)  (cytosol)
   Genes: CGL_RS03590

75. enoyl-[acyl-carrier-protein] reductase (NADPH) (n-C6:0) (EAR60y), EC 1.3.1.10
   H+ + NADPH + trans-Hex-2-enoyl-[acyl-carrier protein] → Hexanoyl-ACP (n-C6:0ACP) + NADP+  (cytosol)
   Genes: CGL_RS03590

76. enoyl-[acyl-carrier-protein] reductase (NADPH) (n-C4:0) (EAR40y), EC 1.3.1.10
   But-2-enoyl-[acyl-carrier protein] + H+ + NADPH → Butyryl-ACP (n-C4:0ACP) + NADP+  (cytosol)
   Genes: CGL_RS03590

77. D-alanine-D-alanine ligase (reversible) (ALAALAr), EC 6.3.2.4
   2 D-Alanine + ATP ⇌ ADP + D-Alanyl-D-alanine + H+ + Phosphate  (cytosol)
   Genes: CGL_RS06575

78. UDP-N-acetylmuramoyl-L-alanyl-D-glutamyl-meso-2,6-diaminopimeloyl-D-alanyl-D-alanine synthetase (UGMDDS), EC 6.3.2.10
   D-Alanyl-D-alanine + ATP + UDP-N-acetylmuramoyl-L-alanyl-D-gamma-glutamyl-meso-2,6-diaminopimelate → ADP + H+ + Phosphate + UDP-N-acetylmuramoyl-L-alanyl-D-glutamyl-meso-2,6-diaminopimeloyl-D-alanyl-D-alanine  (cytosol)
   Genes: CGL_RS10735

79. phospho-N-acetylmuramoyl-pentapeptide-transferase (meso-2,6-diaminopimelate) (PAPPT3), EC 2.7.8.13
   Undecaprenyl phosphate + UDP-N-acetylmuramoyl-L-alanyl-D-glutamyl-meso-2,6-diaminopimeloyl-D-alanyl-D-alanine ⇌ Undecaprenyl-diphospho-N-acetylmuramoyl-L-alanyl-D-glutamyl-meso-2,6-diaminopimeloyl-D-alanyl-D-alanine + UMP  (cytosol)
   Genes: mraY

80. UDP-N-acetylglucosamine-N-acetylmuramyl-(pentapeptide)pyrophosphoryl-undecaprenol N-acetylglucosamine transferase (UAGPT3), EC 2.4.1.227
   UDP-N-acetyl-D-glucosamine + Undecaprenyl-diphospho-N-acetylmuramoyl-L-alanyl-D-glutamyl-meso-2,6-diaminopimeloyl-D-alanyl-D-alanine → H+ + Undecaprenyl-diphospho-N-acetylmuramoyl-(N-acetylglucosamine)-L-ala-D-glu-meso-2,6-diaminopimeloyl-D-ala-D-ala + UDP  (cytosol)
   Genes: Cgl2158

81. fatty-acid-CoA ligase (decanoate transport via vectoral Co-A coupling) (FACOAL100t2pp), EC 6.2.1.3
   ATP [cytosol] + CoA [cytosol] + Decanoate (n-C10:0) [extracellular space] + H+ [extracellular space] → AMP [cytosol] + Decanoyl-CoA (n-C10:0CoA) [cytosol] + H+ [cytosol] + Diphosphate [cytosol]
   Genes: (CGL_RS02045 and CGL_RS11385) or 0341

82. fatty-acid-CoA ligase (dodecanoate transport via vectoral Co-A coupling) (FACOAL120t2pp), EC 6.2.1.3
   ATP [cytosol] + CoA [cytosol] + Dodecanoate (n-C12:0) [extracellular space] + H+ [extracellular space] → AMP [cytosol] + Dodecanoyl-CoA (n-C12:0CoA) [cytosol] + H+ [cytosol] + Diphosphate [cytosol]
   Genes: (CGL_RS02045 and CGL_RS11385) or 0341

83. fatty-acid-CoA ligase (tetradecanoate transport via vectoral Co-A coupling) (FACOAL140t2pp), EC 6.2.1.3
   ATP [cytosol] + CoA [cytosol] + H+ [extracellular space] + tetradecanoate (n-C14:0) [extracellular space] → AMP [cytosol] + H+ [cytosol] + Diphosphate [cytosol] + Tetradecanoyl-CoA (n-C14:0CoA) [cytosol]
   Genes: (CGL_RS02045 and CGL_RS11385) or 0341

84. fatty-acid-CoA ligase (tetradecenoate transport via vectoral Co-A coupling) (FACOAL141t2pp), EC 6.2.1.3
   ATP [cytosol] + CoA [cytosol] + H+ [extracellular space] + tetradecenoate (n-C14:1) [extracellular space] → AMP [cytosol] + H+ [cytosol] + Diphosphate [cytosol] + Tetradecenoyl-CoA (n-C14:1CoA) [cytosol]
   Genes: (CGL_RS02045 and CGL_RS11385) or 0341

85. fatty-acid-CoA ligase (hexadecanoate transport via vectoral Co-A coupling) (FACOAL160t2pp), EC 6.2.1.3
   ATP [cytosol] + CoA [cytosol] + H+ [extracellular space] + Hexadecanoate (n-C16:0) [extracellular space] → AMP [cytosol] + H+ [cytosol] + Palmitoyl-CoA (n-C16:0CoA) [cytosol] + Diphosphate [cytosol]
   Genes: (CGL_RS02045 and CGL_RS11385) or 0341

86. fatty-acid-CoA ligase (hexadecenoate transport via vectoral Co-A coupling) (FACOAL161t2pp), EC 6.2.1.3
   ATP [cytosol] + CoA [cytosol] + H+ [extracellular space] + Hexadecenoate (n-C16:1) [extracellular space] → AMP [cytosol] + H+ [cytosol] + Hexadecenoyl-CoA (n-C16:1CoA) [cytosol] + Diphosphate [cytosol]
   Genes: (CGL_RS02045 and CGL_RS11385) or 0341

87. fatty-acid-CoA ligase (octadecanoate transport via vectoral Co-A coupling) (FACOAL180t2pp), EC 6.2.1.3
   ATP [cytosol] + CoA [cytosol] + H+ [extracellular space] + octadecanoate (n-C18:0) [extracellular space] → AMP [cytosol] + H+ [cytosol] + Diphosphate [cytosol] + Stearoyl-CoA (n-C18:0CoA) [cytosol]
   Genes: (CGL_RS02045 and CGL_RS11385) or 0341

88. fatty-acid-CoA ligase (octadecenoate transport via vectoral Co-A coupling) (FACOAL181t2pp), EC 6.2.1.3
   ATP [cytosol] + CoA [cytosol] + H+ [extracellular space] + octadecenoate (n-C18:1) [extracellular space] → AMP [cytosol] + H+ [cytosol] + Octadecenoyl-CoA (n-C18:1CoA) [cytosol] + Diphosphate [cytosol]
   Genes: (CGL_RS02045 and CGL_RS11385) or 0341

89. fatty-acid-CoA ligase (hexanoate transport via vectoral Co-A coupling) (FACOAL60t2pp), EC 6.2.1.3
   ATP [cytosol] + CoA [cytosol] + H+ [extracellular space] + Hexanoate (n-C6:0) [extracellular space] → AMP [cytosol] + H+ [cytosol] + Hexanoyl-CoA (n-C6:0CoA) [cytosol] + Diphosphate [cytosol]
   Genes: (CGL_RS02045 and CGL_RS11385) or 0341

90. fatty-acid-CoA ligase (octanoate transport via vectoral Co-A coupling) (FACOAL80t2pp), EC 6.2.1.3
   ATP [cytosol] + CoA [cytosol] + H+ [extracellular space] + octanoate (n-C8:0) [extracellular space] → AMP [cytosol] + H+ [cytosol] + Octanoyl-CoA (n-C8:0CoA) [cytosol] + Diphosphate [cytosol]
   Genes: (CGL_RS02045 and CGL_RS11385) or 0341

91. glucosamine-1-phosphate N-acetyltransferase (G1PACT), EC 2.3.1.157
   Acetyl-CoA + D-Glucosamine 1-phosphate → N-Acetyl-D-glucosamine 1-phosphate + CoA + H+  (cytosol)
   Genes: glmU

92. UDP-N-acetylglucosamine diphosphorylase (UAGDP), EC 2.3.1.157
   N-Acetyl-D-glucosamine 1-phosphate + H+ + UTP → Diphosphate + UDP-N-acetyl-D-glucosamine  (cytosol)
   Genes: glmU

93. UDP-N-acetylglucosamine 1-carboxyvinyltransferase (UAGCVT), EC 2.5.1.7
   Phosphoenolpyruvate + UDP-N-acetyl-D-glucosamine → Phosphate + UDP-N-acetyl-3-O-(1-carboxyvinyl)-D-glucosamine  (cytosol)
   Genes: CGL_RS01830 or murA

94. glutamine-fructose-6-phosphate transaminase (GF6PTA), EC 2.6.1.16
   D-Fructose 6-phosphate + L-Glutamine → D-Glucosamine 6-phosphate + L-Glutamate  (cytosol)
   Genes: glmS

95. phosphoglucosamine mutase (PGAMT), EC 5.4.2.10
   D-Glucosamine 1-phosphate ⇌ D-Glucosamine 6-phosphate  (cytosol)
   Genes: glmM

96. glutamate racemase (GLUR), EC 5.1.1.3
   D-Glutamate ⇌ L-Glutamate  (cytosol)
   Genes: Cgl2509

97. myo-inositol 1-phosphatase (MI1PP), EC 3.1.3.25
   H2O + 1D-myo-Inositol 1-phosphate → myo-Inositol + Phosphate  (cytosol)
   Genes: Cgl1909 or CGL_RS10395

98. UDP-N-acetylmuramoyl-L-alanine synthetase (UAMAS), EC 6.3.2.8
   L-Alanine + ATP + UDP-N-acetylmuramate → ADP + H+ + Phosphate + UDP-N-acetylmuramoyl-L-alanine  (cytosol)
   Genes: Cgl2157

99. UDP-N-acetylmuramoyl-L-alanyl-D-glutamate synthetase (UAMAGS), EC 6.3.2.9
   ATP + D-Glutamate + UDP-N-acetylmuramoyl-L-alanine → ADP + H+ + Phosphate + UDP-N-acetylmuramoyl-L-alanyl-D-glutamate  (cytosol)
   Genes: Cgl2160

100. UDP-N-acetylmuramoyl-L-alanyl-D-glutamyl-meso-2,6-diaminopimelate synthetase (UAAGDS), EC 6.3.2.13
   meso-2,6-Diaminoheptanedioate + ATP + UDP-N-acetylmuramoyl-L-alanyl-D-glutamate → ADP + H+ + Phosphate + UDP-N-acetylmuramoyl-L-alanyl-D-gamma-glutamyl-meso-2,6-diaminopimelate  (cytosol)
   Genes: Cgl2163

101. undecaprenyl-diphosphatase (UDCPDP), EC 3.6.1.27
   H2O + Undecaprenyl diphosphate → H+ + Phosphate + Undecaprenyl phosphate  (cytosol)
   Genes: CGL_RS07590

102. UDPgalactopyranose mutase (UDPGALM), EC 5.4.99.9
   UDPgalactose → UDP-D-galacto-1,4-furanose  (cytosol)
   Genes: glf

103. glucose-1-phosphate thymidylyltransferase (G1PTT), EC 2.7.7.24
   dTTP + D-Glucose 1-phosphate + H+ ⇌ dTDPglucose + Diphosphate  (cytosol)
   Genes: rfbA

104. dTDPglucose 4,6-dehydratase (TDPGDH), EC 4.2.1.46
   dTDPglucose → dTDP-4-dehydro-6-deoxy-D-glucose + H2O  (cytosol)
   Genes: CGL_RS01685 or Cgl0334 or CGL_RS01805

105. UTP-glucose-1-phosphate uridylyltransferase (irreversible) (GALUi), EC 2.7.7.9
   D-Glucose 1-phosphate + H+ + UTP ⇌ Diphosphate + UDPglucose  (cytosol)
   Genes: CGL_RS01885 or Cgl0882

106. UDPglucose 6-dehydrogenase (UDPGD), EC 1.1.1.22
   H2O + 2 NAD+ + UDPglucose → 3 H+ + 2 NADH + UDP-D-glucuronate  (cytosol)
   Genes: CGL_RS01860 or CGL_RS14185